Regulon: GcvA regulon
Organism: Erwinia carotovora subsp. atroseptica SCRI1043
Source: RegPrecise 3
Regulator type: Transcription factor
Regulation mode: dual
Size: 4 genes in 2 operons
Method: comparative genomics reconstruction; positions are relative to the first gene's start codon
Biological process: Glycine metabolism
Effector: Glycine
Regulator family: LysR
Regulator locus tag: ECA1015
Regulog: GcvA - Enterobacteriales

Regulated operons:
- gcvT-gcvH-gcvP. Sites: TTGAAAAAATCTAAT at -338 (score 5.2); ATTATATTATCTAAT at -306 (score 5.1). Genes: gcvT (ECA0743): Aminomethyltransferase (glycine cleavage system T protein) (EC 2.1.2.10); gcvH (ECA0744): Glycine cleavage system H protein; gcvP (ECA0745): Glycine dehydrogenase [decarboxylating] (glycine cleavage system P protein) (EC 1.4.4.2).
- gcvA. Site: ATTACAAAAACTAAT at -193 (score 5.3). Genes: gcvA (ECA1015): Glycine cleavage system transcriptional activator GcvA.
